Synthesis pathway of phytoene-based C40 carotenoid backbones
Synthetic Biology and Metabolic Engineering for Marine Carotenoids: New Opportunities and Future Prospects. Chonglong Wang, et al. Mar Drugs. 2014 Sep;12(9):4810-4832. PMC4178492, F1

Synthesis pathway of phytoene-based C40 carotenoid backbones. Most C40 marine carotenoids are modified from the backbones of α/β/γ-carotenes or isorenieratene. Carotenoid structures are presented with two symmetric or asymmetric halves (), for example, lycopene is shown as HoH'o in this review. Conjugated double bonds are shown in red.

Possible Homo sapiens genes, matched automatically to the figure's text: PPOX, AHSA1
